MNXR151368: Enterochelin exchange

Reaction: enterobactin (MNXM883) [side 1] = enterobactin (MNXM883) [side 2]
Mass and charge balanced. Transport between compartments.

The same reaction in each source database:
- BiGG EX_enter_e (Enterochelin exchange): Enterochelin [model boundary] = Enterochelin [extracellular]
- ModelSEED rxn28793 (Transport of enterobactin; RXN0-8.ce; TRANS-RXN0-496.cp): Enterobactin [inside] = Enterobactin [outside]
- ModelSEED rxn29227 (TRANS-RXN0-496.cp; Transport of enterobactin): Enterobactin [inside] = Enterobactin [outside]
